VPC12249
Type: synthetic organic

Targets:
- LPA1 receptor [Lpar1] (antagonist; pKi 5.2-6.9; mouse; PMID 11723223)
- LPA3 receptor [LPAR3] (antagonist; pKi 6.4; human; PMID 11723223)
- LPA3 receptor [LPAR3] (antagonist; pIC50 5.2-6.4; human; PMID 18781939, 11723223)
- S1P3 receptor [S1PR3] (agonist; pEC50 6.5; human; PMID 17113298)